Jaml
Organism: Mus musculus
Protein name: Junctional adhesion molecule-like

Receptors in cell-cell communication lists:
Cxadr (Coxsackievirus and adenovirus receptor homolog): listed by Baccin 2020; membrane ligand; curators' verdict: correct; PMID 15800062